One subsystem of Published model iJS747, a genome-scale metabolic model of Geobacter sulfurreducens PCA: 1 reaction and 1 gene.
The model file names no subsystems; reactions are grouped by the subsystem or pathway that their identifiers have in BiGG, VMH, KEGG or MetaCyc, so a group may be only a fragment of its pathway.

- h2o + malm → male + nh4 in the cytoplasm. Pyrazinamidase (EC 3.5.1.107), encoded by GSU2290.

Subsystem: Aromatic Compounds Degradation, Nicotinic acid pathway